MNXR162009: Phospholipid: diacylglycerol acyltransferase (16:0/16:1(9Z)/16:1(9Z))

Reaction: 1,2-Diacyl-sn-glycerol(16:0/16:1(9Z)) + Phosphatidylethanolamine(22:6(4Z,7Z,10Z,13Z,16Z,19Z)/16:1(9Z)) = 1-22:6(4Z,7Z,10Z,13Z,16Z,19Z)-2-lysophosphatidylethanolamine + Triacylglycerol (16:0/16:1(9Z)/16:1(9Z))
Not balanced or not checked.
Compounds:
- 1,2-Diacyl-sn-glycerol(16:0/16:1(9Z)) (MNXM1091511; biggM:12dgr1601619Z)
- Phosphatidylethanolamine(22:6(4Z,7Z,10Z,13Z,16Z,19Z)/16:1(9Z)) (MNXM1093913; biggM:pe226n31619Z)
- 1-22:6(4Z,7Z,10Z,13Z,16Z,19Z)-2-lysophosphatidylethanolamine (MNXM1091658; biggM:1agpe226)
- Triacylglycerol (16:0/16:1(9Z)/16:1(9Z)) (MNXM1094177; biggM:tag1601619Z1619Z)

The same reaction in each source database:
- BiGG PLDAGAT_PALM_HDE_HDE_PE_15_c (Phospholipid: diacylglycerol acyltransferase (16:0/16:1(9Z)/16:1(9Z))): 1-22:6(4Z,7Z,10Z,13Z,16Z,19Z)-2-lysophosphatidylethanolamine + Triacylglycerol (16:0/16:1(9Z)/16:1(9Z)) = 1,2-Diacyl-sn-glycerol(16:0/16:1(9Z)) + Phosphatidylethanolamine(22:6(4Z,7Z,10Z,13Z,16Z,19Z)/16:1(9Z))
